Phosphatidylethanolamine biosynthesis in Geotalea uraniireducens (strain Rf4) (Geobacter uraniireducens)

Class: Phospholipid metabolism

Sub-pathway: phosphatidylethanolamine from CDP-diacylglycerol
Step 2 of 2: Phosphatidylserine decarboxylase proenzyme, gene psd (Gura_3717), UniProt A5G7V2, EC 4.1.1.65
  a 1,2-diacyl-sn-glycero-3-phospho-L-serine + H(+) = a 1,2-diacyl-sn-glycero-3-phosphoethanolamine + CO2 [RHEA:20828]
  Cofactors: pyruvate
  Location: Cell membrane; Peripheral membrane protein
  Evidence for the pathway: by sequence model
